Candidate Homo sapiens genes, from OCR of the figure and alias matching: AGRP, LEPR, MC4R, GNAS, SIM1, SH2B1, PCSK1

Caption: MC4R pathway regulation of energy balance. AgRP, agouti-related peptide; BBS, Bardet-Biedl syndrome; Gαs, stimulatory G-protein alpha subunit; LEPR, leptin receptor; MC4R, melanocortin-4 receptor; MSH, melanocyte-stimulating hormone; PCSK1, proprotein convertase subtilisin/kexin type 1; POMC, proopiomelanocortin; SCR1, steroid receptor coactivator 1; SIM1, single-minded homolog 1; SH2B1, SH2B adaptor protein 1
Paper: Hyperphagia in rare melanocortin-4 receptor pathway diseases: therapeutic options and assessing treatment response. Jesús Argente, et al. Rev Endocr Metab Disord. 2025 Jun 25;26(6). PMC12602643, F1
Pathway figure: MC4R pathway regulation of energy balance
